Methionine cycle
Hyperhomocysteinemia and Cardiovascular Disease: Is the Adenosinergic System the Missing Link?. Franck Paganelli, et al. Int J Mol Sci. 2021 Feb;22(4):1690. PMC7914561, Figure 1

Methionine cycle. Homocysteine (HCy) is biosynthesized from methionine by S- adenosylmethionine synthetase (SAMS), methyltransferase (MT) and S-adenosylhomocysteine hydrolase (SAHH) in sequential steps. Methionine is activated by condensation with adenosine triphosphate (ATP) to yield the ubiquitous methyl donor SAM, which is transformed into S-adenosylhomocysteine (SAH) by donating its methyl group to the substrates of methylation reactions. SAH gives rise to HCy in a reversible reaction that favors SAH over HCy production. SAH is a competitive inhibitor of methylation reactions, and rapid elimination of adenosine and HCy is required to prevent its accumulation. HCy may be remethylated to methionine by methionine synthase (MS), which requires folate and vitamin B12, and betaine homocysteine S-methyltransferase (BHMT), which requires betaine, a metabolite of choline. Remethylation of HCy via MS requires 5-methyltetrahydrofolate (5-MTHF), which is derived from 5,10-methylenetetrahydrofolate (5,10-MTHF) in a reaction catalyzed by MTHFR with vitamin B2 as a cofactor. 5-MTHF is converted into tetrahydrofolate (THF) after it donates its methyl group, and THF is converted into 5,10-MTHF by serine hydroxymethyltransferase (SHMT) with vitamin B6 as a cofactor to complete the folate cycle. HCy may enter the transsulfuration pathway, and adenosine can reach its metabolic process.

Automatic matches of the figure's words to Homo sapiens gene names (unchecked): HLA-DRB1, BHMT, MTHFR
